3-O-acetyl-alpha-L-Fuc-(1->3)-beta-D-Ribf-(1->4)-[alpha-L-Fuc-(1->2)]-beta-D-Gal-(1->3)-alpha-D-GlcNAc-PP-Und (cpd47331) in ModelSEED biochemistry

formula C88H143NO30P2, charge -2, mass 1757.034; SMILES CC(=O)N[C@H]1[C@@H](OP(=O)([O-])OP(=O)([O-])OC/C=C(/C)CC/C=C(/C)CC/C=C(/C)CC/C=C(/C)CC/C=C(/C)CC/C=C(/C)CC/C=C(/C)CC/C=C(/C)CC/C=C(\C)CC/C=C(\C)CCC=C(C)C)O[C@H](CO)[C@@H](O)[C@@H]1O[C@@H]1O[C@H](CO)[C@H](O[C@@H]2O[C@H](CO)[C@@H](O[C@@H]3O[C@@H](C)[C@@H](O)[C@@H](OC(C)=O)[C@@H]3O)[C@H]2O)[C@H](O)[C@H]1O[C@@H]1O[C@@H](C)[C@@H](O)[C@@H](O)[C@@H]1O; InChIKey GOYRHZCYUOXLKG-AYXFCIFKSA-L

Synonyms: 3-O-acetyl-alpha-L-fucopyranosyl-(1->3)-beta-D-ribofuranosyl-(1->4)-[alpha-Lfucopyranosyl-(1->2)]-beta-D-galactopyranosyl-(1->3)-N-acetyl-alpha-D-glucosaminyl-diphospho-ditrans,octacis-undecaprenol

MetaCyc CPD-23806

Formed in:
- Acetyl-CoA + alpha-L-Fuc-(1->3)-beta-D-Ribf-(1->4)-[alpha-L-Fuc-(1->2)]-beta-D-Gal-(1->3)-alpha-D-GlcNAc-PP-Und <=> CoA + 3-O-acetyl-alpha-L-Fuc-(1->3)-beta-D-Ribf-(1->4)-[alpha-L-Fuc-(1->2)]-beta-D-Gal-(1->3)-alpha-D-GlcNAc-PP-Und (rxn57743)
Consumed in:
- UDPglucuronate + 3-O-acetyl-alpha-L-Fuc-(1->3)-beta-D-Ribf-(1->4)-[alpha-L-Fuc-(1->2)]-beta-D-Gal-(1->3)-alpha-D-GlcNAc-PP-Und <=> UDP + H+ + beta-D-GlcA-(1->4)-3-O-acetyl-alpha-L-Fuc-(1->3)-beta-D-Ribf-(1->4)-[alpha-L-Fuc-(1->2)]-beta-D-Gal-(1->3)-alpha-D-GlcNAc-PP-Und (rxn59485)